Reaction: Phosphatidylglycerol (S. typhimurium) + 50 phosphate = Phosphatidylglycerophosphate (S. typhimurium) + 50 H2O
Not balanced or not checked.
Compounds:
- Phosphatidylglycerol (S. typhimurium) (MNXM632594; seedM:cpd29724)
- phosphate (MNXM9; chebi:43474), HO4P, charge -2, SMILES [H]OP(=O)([O-])[O-]
- Phosphatidylglycerophosphate (S. typhimurium) (MNXM639174; seedM:cpd29725)
- H2O (WATER; mnx:WATER), H2O, charge 0, SMILES [H]O[H]

The same reaction in each source database:
- ModelSEED: H2O + 0.02 Phosphatidylglycerophosphate (S. typhimurium) = Phosphate + 0.02 Phosphatidylglycerol (S. typhimurium)

Names: Phosphatidylglycerol phosphate phosphatase (Ecoli); PGPP2_ST

Source identifiers: ModelSEED rxn30515
MetaNetX MNXR179246
